Pathway figure: Grape Seed Proanthocyanidins Exert a Neuroprotective Effect by Regulating Microglial M1/M2 Polarisation in Rats with Spinal Cord Injury
Paper: Grape Seed Proanthocyanidins Exert a Neuroprotective Effect by Regulating Microglial M1/M2 Polarisation in Rats with Spinal Cord Injury. Wen-zhao Liu, et al. Mediators Inflamm. 2022;2022:2579003. PMC9371824, F12
Candidate Homo sapiens genes, from OCR of the figure and alias matching: TLR4, MAL, IRAK4, TRAF6, ADO, LBP, CD14

Caption: Schematic diagram of GSP regulate microglial polarisation through TLR4/NF-κB/PI3K/AKT signaling pathway.
